Organism: Homo sapiens

Ligands in cell-cell communication lists:
1. DSG4 (Desmoglein-4): listed by NicheNet v1; predicted

Receptor: OR51E2
Protein name: Olfactory receptor 51E2